Ctdnep1 (MGI:MGI:1914431)
Organism: Mus musculus
Type: Gene Ontology causal activity model

Annotated activities:
- Ctdnep1 acts causally upstream of or within positive regulation of canonical Wnt signaling pathway [mutant phenotype: PMID 23469192]
- Ctdnep1 acts causally upstream of or within mesoderm development (results in development of extraembryonic mesoderm) [mutant phenotype: PMID 23469192]
- Ctdnep1 acts causally upstream of or within gamete generation [genetic interaction: PMID 23469192]
- Ctdnep1 has protein binding; input Dvl2 [physical interaction: PMID 23469192]
Other statements:
- Ctdnep1 (located in cytoplasm) [direct assay: PMID 23469192]
- Ctdnep1 (located in nucleus) [direct assay: PMID 23469192]